Increase, Cell Proliferation leads to Liver Cancer
Key event relationship 3750, AOP-Wiki
Upstream event: Increase, Cell Proliferation
Downstream event: Liver Cancer

Part of:
- Co-exposure to microplastics and cadmium leading to progression from NAFLD to liver tumorigenesis (AOP 638)